Vax2 (ventral anterior homeobox 2)
Mus musculus, TRRUST v2

Content: regulatory links found by sentence-based text mining and checked by hand

Repressed targets (1):
- Pax6 (paired box 6): PMID 17043310
